Glycan: (Gal)2 (GalNAc)1 (Glc)1 (GlcNAc)1 (*)2
KEGG glycan G11379

Properties
- Composition: (Gal)2 (GalNAc)1 (Glc)1 (GlcNAc)1 (*)2

Cross-references
- GlyTouCan: G77852II

References
- Matsuo K et al. Structural characterization of the O-antigenic polysaccharide chain of Porphyromonas circumdentaria NCTC 12469. Microbiol Immunol 45:299-306 (2001) PMID:11386420
